Caption: IL-37 signaling pathway induced by TLR2/4 extracellularly and intracellularly. The translocation of the activated NF-κB induced by TLR2/4 into the nucleus for binding to NF-κB-specific DNA-binding sites, resulting in the regulation of the transcription of target genes, such as ICAM-1. On one hand, IL-37 can inhibit the TLR2/4-NF-κB signaling pathway by suppressing the phosphorylation of NF-κB or binding to Smad3 to inhibit transcription in the nucleus. On the other hand, IL-37 can combine with IL-18Rα side chain to prevent the formation of IL-18 functional complex to suppress the production of proinflammatory cytokine extracellularly.
Paper: Interleukin-37: The Effect of Anti-Inflammatory Response in Human Coronary Artery Endothelial Cells. Xianfeng Yan, et al. Mediators Inflamm. 2019;2019:2650590. PMC6341264, Figure 3
Pathway figure: IL-37 signaling pathway induced by TLR2/4 extracellularly and intracellularly
